N-formylglycine
Mus musculus, Comparative Toxicogenomics Database, MeSH C032736

Effects on cell and tissue processes:
- [Podophyllotoxin affects amino acid metabolic process] which results in increased abundance of N-formylglycine, in Heart (PMID 39706312)
